# Cacna1a (calcium channel, voltage-dependent, P/Q type, alpha 1A subunit)

Organism: Mus musculus
Source: PhosphoSitePlus regulatory sites

Modified sites with a known effect (2):
- S2361 phosphorylation: RGAHDAYsESEDDWC | function: activity, induced | note: regulates Ca2+ entry and insulin secretion in pancreatic-beta cells | PMID 32630015
- S2363 phosphorylation: AHDAYSEsEDDWC__ | function: activity, induced | note: regulates Ca2+ entry and insulin secretion in pancreatic-beta cells | PMID 32630015

Protein type: Channel, calcium; Membrane protein, integral; Membrane protein, multi-pass
UniProt: P97445
